An enzyme

## Reaction
- N,N-dimethylglycine + 5,6,7,8-tetrahydrofolate + electron-transfer flavoprotein = sarcosine + 5,10-methylenetetrahydrofolate + reduced electron-transfer flavoprotein

## Reactions in KEGG
- N,N-Dimethylglycine + Tetrahydrofolate + Electron-transferring flavoprotein <=> Sarcosine + 5,10-Methylenetetrahydrofolate + Reduced electron-transferring flavoprotein (R01565)

## Substrates
- N,N-dimethylglycine; 5,6,7,8-tetrahydrofolate; electron-transfer flavoprotein

## Products
- sarcosine; 5,10-methylenetetrahydrofolate; reduced electron-transfer flavoprotein

## Pathways
- Glycine, serine and threonine metabolism (map00260)
- One carbon pool by folate (map00670)
- Metabolic pathways (map01100)

The enzyme described above: dimethylglycine dehydrogenase
EC 1.5.8.4
Class: Oxidoreductases > Acting on the CH-NH group of donors > With a flavin or flavoprotein as acceptor
Systematic name: N,N-dimethylglycine,5,6,7,8-tetrahydrofolate:electron-transferflavoprotein oxidoreductase (demethylating,5,10-methylenetetrahydrofolate-forming)
Also called: N,N-dimethylglycine oxidase; N,N-dimethylglycine:(acceptor) oxidoreductase (demethylating); Me2GlyDH; N,N-dimethylglycine:electron-transfer flavoprotein oxidoreductase (demethylating)

## Comment
- A flavoprotein, containing a histidyl(Npi)-(8alpha)FAD linkage at position 91 in the human protein. An imine intermediate is channeled from the FAD binding site to the 5,6,7,8-tetrahydrofolate binding site through a 40 A tunnel [5,8,9]. In the absence of 5,6,7,8-tetrahydrofolate the enzyme forms formaldehyde [5,9].

## Orthologs
- dimethylglycine dehydrogenase (DMGDH, K00315): human DMGDH

## History
- EC 1.5.8.4 created 1972 as EC 1.5.99.2, transferred 2012 to EC 1.5.8.4, modified 2017

## References
- FRISELL WR and MACKENZIE CG. Separation and purification of sarcosine dehydrogenase and dimethylglycine dehydrogenase. J Biol Chem 237:94-8 (1962) PMID:13895406
- HOSKINS DD and MACKENZIE CG. Solubilization and electron transfer flavoprtein requirement of mitochondrial sarcosine dehydrogenase and dimethylglycine dehydrogenase. J Biol Chem 236:177-83 (1961) PMID:13716069
- Wittwer AJ and Wagner C. Identification of the folate-binding proteins of rat liver mitochondria as dimethylglycine dehydrogenase and sarcosine dehydrogenase. Purification and folate-binding characteristics. J Biol Chem 256:4102-8 (1981) PMID:6163777
- Wittwer AJ and Wagner C. Identification of the folate-binding proteins of rat liver mitochondria as dimethylglycine dehydrogenase and sarcosine dehydrogenase. Flavoprotein nature and enzymatic properties of the purified proteins. J Biol Chem 256:4109-15 (1981) PMID:6163778
- Porter DH et al. Enzymatic properties of dimethylglycine dehydrogenase and sarcosine dehydrogenase from rat liver. Arch Biochem Biophys 243:396-407 (1985) PMID:2417560
- Brizio C et al. Over-expression in Escherichia coli, functional characterization and refolding of rat dimethylglycine dehydrogenase. Protein Expr Purif 37:434-42 (2004) PMID:15358367
- Brizio C et al. The purified recombinant precursor of rat mitochondrial dimethylglycine dehydrogenase binds FAD via an autocatalytic reaction. Int J Biol Macromol 42:455-62 (2008) PMID:18423846
- Luka Z et al. Folate in demethylation: the crystal structure of the rat dimethylglycine dehydrogenase complexed with tetrahydrofolate. Biochem Biophys Res Commun 449:392-8 (2014) PMID:24858690
- Augustin P et al. Structure and biochemical properties of recombinant human dimethylglycine dehydrogenase and comparison to the disease-related H109R variant. FEBS J 283:3587-3603 (2016) PMID:27486859
